KAT14: pathway-derived functional interactions
Reactome functional interaction network. Organism: Homo sapiens.

KAT14 is functionally linked, without direction, to [same complex, shared input] DR1, KAT2A, KAT2B, MBIP, SGF29, TADA2A, TADA3, WDR5, YEATS2, ZZZ3.